Curated chemical-gene interactions, Comparative Toxicogenomics Database
Organism: Homo sapiens

The compound results in decreased activity of protein:
- CYP1A1, CYP1A2 (PMID 11751525)
- AGT (PMID 11034089)
- MGMT (PMID 12014639)

The compound analog affects the metabolism of protein:
- MGMT (PMID 18783719)

The compound analog results in decreased activity of protein:
- MGMT (PMID 15993610)

The compound binds to protein:
- MGMT (PMID 24193513)

The compound results in increased alkylation of protein:
- MGMT (PMID 8823159)

The compound results in increased expression of mRNA:
- MGMT (PMID 29164620)

Interactions in context:
- AGT protein mutant form results in decreased susceptibility to the compound (PMID 11034089)
- AGT protein results in increased susceptibility to the compound (PMID 11034089)
- AOX1 protein affects the metabolism of the compound (PMID 20444863)
- [the compound co-treated with O-(6)-methylguanine] results in decreased expression of APAF1 mRNA (PMID 29666243)
- [the compound co-treated with O-(6)-methylguanine] results in decreased expression of BBC3 mRNA (PMID 29666243)
- [the compound co-treated with O-(6)-methylguanine] results in decreased expression of BID mRNA (PMID 29666243)
- [the compound co-treated with O-(6)-methylguanine] results in decreased expression of BTG2 mRNA (PMID 29666243)
- [the compound co-treated with O-(6)-methylguanine] results in increased expression of CCNA2 protein (PMID 29666243)
- [the compound co-treated with O-(6)-methylguanine] results in increased expression of CCNB1 protein (PMID 29666243)
- [Carmustine co-treated with the compound] results in increased expression of CDKN1A protein (PMID 15735757)
- [the compound co-treated with O-(6)-methylguanine] results in decreased expression of CDKN1A mRNA (PMID 29666243)
- [the compound co-treated with O-(6)-methylguanine] results in decreased expression of CDKN1A protein (PMID 29666243)
- [Temozolomide co-treated with the compound] affects the localization of CDKN1A protein (PMID 20980775)
- [Temozolomide co-treated with the compound] results in increased expression of CDKN1A protein (PMID 20980775)
- [Temozolomide co-treated with the compound] results in decreased expression of CDKN1B protein (PMID 20980775)
- the compound promotes the reaction [Carmustine results in increased phosphorylation of and results in increased activity of CHEK1 protein] (PMID 19261750)
- CYP1A1 protein affects the oxidation of the compound (PMID 11751525)
- CYP1A1 protein results in increased metabolism of the compound metabolite (PMID 11751525)
- the compound inhibits the reaction [CYP1A1 protein results in increased metabolism of Dacarbazine metabolite] (PMID 11751525)
- the compound inhibits the reaction [CYP1A2 protein affects the metabolism of Phenacetin] (PMID 11751525)
- the compound inhibits the reaction [CYP1A2 protein results in increased metabolism of Dacarbazine metabolite] (PMID 11751525)
- [MGMT protein mutant form co-treated with FECH protein] results in decreased susceptibility to [the compound co-treated with Carmustine] (PMID 12950064)
- Disulfiram inhibits the reaction [the compound binds to MGMT protein] (PMID 24193513)
- MGMT protein mutant form results in decreased susceptibility to [2-((((2-chloroethyl)nitrosoamino)carbonyl)amino)propanamide co-treated with the compound] (PMID 12850483)
- MGMT protein mutant form results in decreased susceptibility to [Carmustine co-treated with the compound] (PMID 11945064, 12479369, 14617757)
- MGMT protein mutant form results in decreased susceptibility to [the compound co-treated with Carmustine] (PMID 12036916, 14670122, 15319033)
- MGMT protein mutant form results in decreased susceptibility to [the compound co-treated with Temozolomide] (PMID 15319033, 16432170)
- MGMT protein results in decreased susceptibility to [Carmustine co-treated with the compound] (PMID 19415780)
- MGMT protein results in decreased susceptibility to [the compound co-treated with Carmustine] (PMID 15319033)
- MGMT protein results in decreased susceptibility to [the compound co-treated with Temozolomide] (PMID 15319033)
- [the compound co-treated with Carmustine] results in decreased activity of MGMT protein (PMID 16278409)
- the compound inhibits the reaction [MGMT protein mutant form results in decreased susceptibility to Carmustine] (PMID 20450874)
- the compound inhibits the reaction [MGMT protein results in decreased susceptibility to Fluorouracil] (PMID 17487405)
- [the compound results in decreased activity of MGMT protein] which results in increased susceptibility to Carmustine (PMID 14506174, 14707273)
- [the compound results in decreased activity of MGMT protein] which results in increased susceptibility to Nimustine (PMID 12014639)
- [the compound results in decreased activity of MGMT protein] which results in increased susceptibility to Temozolomide (PMID 12538819, 14506174, 16405512)
- the compound results in decreased expression of and results in decreased activity of MGMT protein (PMID 24193513)
- [the compound results in increased alkylation of MGMT protein] which affects the folding of MGMT protein modified form (PMID 8823159)
- [Temozolomide co-treated with the compound] affects the expression of MLH1 protein (PMID 20980775)
- [Temozolomide co-treated with the compound] affects the expression of MSH2 protein (PMID 20980775)
- [the compound co-treated with O-(6)-methylguanine] results in decreased expression of PLK2 mRNA (PMID 29666243)
- [the compound co-treated with O-(6)-methylguanine] results in decreased expression of PMAIP1 mRNA (PMID 29666243)
- [Temozolomide co-treated with the compound] affects the expression of PMS1 protein (PMID 20980775)
- [Temozolomide co-treated with the compound] affects the expression of PMS2 protein (PMID 20980775)
- [the compound co-treated with O-(6)-methylguanine] results in increased expression of RB1 protein modified form (PMID 29666243)
- [the compound co-treated with O-(6)-methylguanine] results in decreased expression of SFN mRNA (PMID 29666243)
- [Carmustine co-treated with the compound] results in increased expression of TP53 protein (PMID 15735757)
- [the compound results in increased susceptibility to O-(6)-methylguanine] which results in increased expression of TP53 mRNA mutant form (PMID 29666243)
- [Temozolomide co-treated with the compound] results in increased expression of TP53 protein (PMID 20980775)
- TP53 protein results in increased susceptibility to [Temozolomide co-treated with the compound] (PMID 20980775)

Effects on cell and tissue processes:
- [Carmustine co-treated with the compound] results in decreased cell cycle, in Brain, Cell Line, Tumor (PMID 9918549)
- [mitozolomide co-treated with the compound] results in decreased cell cycle, in Brain, Cell Line, Tumor (PMID 9918549)
- [Temozolomide co-treated with the compound] results in decreased cell cycle, in Brain, Cell Line, Tumor (PMID 9918549)
- [the compound co-treated with Temozolomide] results in decreased cell population proliferation, in Bone Marrow, Mesenchymal Stem Cells, Cells, Cultured (PMID 39531065)
- [the compound results in increased susceptibility to Temozolomide] which results in decreased cell population proliferation, in THP-1 Cells (PMID 39531065)
- [the compound results in increased susceptibility to Temozolomide] which results in decreased cell population proliferation, in Bone Marrow, Cell Line, Tumor (PMID 39531065)
- [the compound results in increased susceptibility to Temozolomide] which results in decreased cell population proliferation, in Macrophages, Cell Line, Tumor (PMID 39531065)
- [the compound co-treated with Temozolomide] results in decreased cellular senescence, in Bone Marrow, Mesenchymal Stem Cells, Cells, Cultured (PMID 39531065)
- the compound results in decreased DNA dealkylation involved in DNA repair, in Lung, Cell Line, Tumor (PMID 29666243)
- [the compound results in decreased DNA dealkylation involved in DNA repair] promotes the reaction [O-(6)-methylguanine results in increased DNA modification], in Lung, Cell Line, Tumor (PMID 29666243)
- [the compound results in increased susceptibility to O-(6)-methylguanine] which results in decreased maintenance of transcriptional fidelity during transcription elongation by RNA polymerase II, in Lung, Cell Line, Tumor (PMID 29666243)
- [the compound co-treated with O-(6)-methylguanine] results in decreased mitotic G1/S transition checkpoint signaling, in Lung, Cell Line, Tumor (PMID 29666243)
- [the compound co-treated with O-(6)-methylguanine] results in increased negative regulation of cysteine-type endopeptidase activity involved in execution phase of apoptosis, in Lung, Cell Line, Tumor (PMID 29666243)
- the compound promotes the reaction [fotemustine results in increased positive regulation of cell death], in Neuroglia, Cell Line, Tumor (PMID 25125662)
- [the compound co-treated with O-(6)-methylguanine] results in increased positive regulation of mitochondrial membrane potential, in Lung, Cell Line, Tumor (PMID 29666243)

Compound: O(6)-benzylguanine (MeSH C064976)
